Equation: CDP-alpha-D-abequose + NADP(+) = CDP-4-dehydro-3,6-dideoxy-alpha-D-glucose + NADPH + H(+)
Left side:
- CDP-alpha-D-abequose [CDP-α-D-abequose(2−)]: CHEBI:70784; formula C15H23N3O14P2, charge -2; SMILES C[C@H]1O[C@H](OP(=O)([O-])OP(=O)([O-])OC[C@H]2O[C@@H](n3ccc(N)nc3=O)[C@H](O)[C@@H]2O)[C@H](O)C[C@H]1O
- NADP(+) [NADP(3−)]: CHEBI:58349; formula C21H25N7O17P3, charge -3; SMILES NC(=O)c1ccc[n+]([C@@H]2O[C@H](COP(=O)([O-])OP(=O)([O-])OC[C@H]3O[C@@H](n4cnc5c(N)ncnc54)[C@H](OP(=O)([O-])[O-])[C@@H]3O)[C@@H](O)[C@H]2O)c1
Right side:
- CDP-4-dehydro-3,6-dideoxy-alpha-D-glucose [CDP-4-dehydro-3,6-dideoxy-α-D-glucose(2−)]: CHEBI:70783; formula C15H21N3O14P2, charge -2; SMILES C[C@H]1O[C@H](OP(=O)([O-])OP(=O)([O-])OC[C@H]2O[C@@H](n3ccc(N)nc3=O)[C@H](O)[C@@H]2O)[C@H](O)CC1=O
- NADPH [NADPH(4−)]: CHEBI:57783; formula C21H26N7O17P3, charge -4; SMILES NC(=O)C1=CN([C@@H]2O[C@H](COP(=O)([O-])OP(=O)([O-])OC[C@H]3O[C@@H](n4cnc5c(N)ncnc54)[C@H](OP(=O)([O-])[O-])[C@@H]3O)[C@@H](O)[C@H]2O)C=CC1
- H(+) [hydron]: CHEBI:15378; formula H, charge 1; SMILES [H+]
Reaction SMILES (left to right): C[C@H]1O[C@H](OP(=O)([O-])OP(=O)([O-])OC[C@H]2O[C@@H](N3C=CC(N)=NC3=O)[C@H](O)[C@@H]2O)[C@H](O)C[C@H]1O.NC(=O)C1=CC=C[N+]([C@@H]2O[C@H](COP(=O)([O-])OP(=O)([O-])OC[C@H]3O[C@@H](N4C=NC5=C4N=CN=C5N)[C@H](OP(=O)([O-])[O-])[C@@H]3O)[C@@H](O)[C@H]2O)=C1>>C[C@H]1O[C@H](OP(=O)([O-])OP(=O)([O-])OC[C@H]2O[C@@H](N3C=CC(N)=NC3=O)[C@H](O)[C@@H]2O)[C@H](O)CC1=O.NC(=O)C1=CN([C@@H]2O[C@H](COP(=O)([O-])OP(=O)([O-])OC[C@H]3O[C@@H](N4C=NC5=C4N=CN=C5N)[C@H](OP(=O)([O-])[O-])[C@@H]3O)[C@@H](O)[C@H]2O)C=CC1.[H+]
Status: approved, chemically balanced.

Enzymes curated in Swiss-Prot (3 proteins, 3 organisms):
- Yersinia pseudotuberculosis: rfbJ (Q05342; experimental; PMID:8444803)
- Salmonella muenchen: rfbJ (Q00329; by similarity)
- Salmonella typhimurium (strain LT2 / SGSC1412 / ATCC 700720): rfbJ (P0A1P4; curator inference; PMID:2793832)

Literature: PMID:8444803, PMID:1724263, PMID:2793832, PMID:8071227

Enzyme classification: EC 1.1.1.341, CDP-abequose synthase
Cross-references: KEGG R08711; MetaCyc RXN-9158
Rhea entry RHEA:34563.
